MNXR154906: Biomass component: Proteins and Amino acids

Reaction: Biomass: proteins and amino acids + 18.8033 GDP + 0.038 a tRNACys + 9.4017 ADP + 0.4521 a tRNAGln + 1.035 a tRNAAla + 1.0317 a tRNAGly + 0.3891 tRNAAsn + 0.6677 a tRNAPro + 0.2608 a tRNATyr + 0.4356 a tRNAArg + 0.3892 tRNAasp + 0.4648 a tRNAPhe + 0.0893 a tRNATrp + 0.1208 a tRNAHis + 0.447 a tRNAIle + 0.7024 a tRNALeu + 0.4485 a tRNALys + 0.1499 elongator tRNAMet + 0.5502 a tRNAThr + 0.5817 a tRNAVal + 0.4522 a tRNAglu + 0.6958 a tRNAser + 28.205 phosphate = BIOMASS + 18.8033 GTP + 9.4017 ATP + 0.038 L-Cysteinyl-tRNA(Cys) + 0.3892 L-Aspartyl-tRNA(Asp) + 0.4522 L-Glutamyl-tRNA(Glu) + 0.6677 L-Prolyl-tRNA(Pro) + 0.7024 L-Leucyl-tRNA(Leu) + 0.3891 L-Asparaginyl-tRNA(Asn) + 1.0317 Glycyl-tRNA(Gly) + 0.4648 L-Phenylalanyl-tRNA(Phe) + 0.0893 L-Tryptophanyl-tRNA(Trp) + 0.4521 L-Glutaminyl-tRNA(Gln) + 1.035 L-Alanyl-tRNA(Ala) + 0.2608 L-Tyrosyl-tRNA(Tyr) + 0.1208 L-Histidyl-tRNA(His) + 0.447 L-Isoleucyl-tRNA(Ile) + 0.4356 L-Arginyl-tRNA(Arg) + 0.5502 L-Threonyl-tRNA(Thr) + 0.4485 L-Lysine-tRNA (Lys) + 0.5817 L-Valyl-tRNA(Val) + 0.1499 L-Methionyl-tRNA (Met) + 0.6958 L-Seryl-tRNA(Ser) + 28.205 H2O
Not balanced or not checked.
Compounds:
- Biomass: proteins and amino acids (MNXM1092610; biggM:biomass_pro)
- GDP (MNXM1103285; chebi:58189), C10H12N5O11P2, charge -3, SMILES NC1=NC2=C(N=CN2[C@@H]2O[C@H](COP(=O)([O-])OP(=O)([O-])[O-])[C@@H](O)[C@H]2O)C(=O)N1
- a tRNACys (MNXM162355; metacycM:CYS-tRNAs), C28H34N11O21P3*, charge -3, SMILES [*]OP(=O)([O-])OC[C@H]1O[C@@H](N2C=CC(N)=NC2=O)[C@H](O)[C@@H]1OP(=O)([O-])OC[C@H]1O[C@@H](N2C=CC(N)=NC2=O)[C@H](O)[C@@H]1OP(=O)([O-])OC[C@H]1O[C@@H](N2C=NC3=C(N)N=CN=C32)[C@H](O)[C@@H]1O
- ADP (MNXM40333; chebi:456216), C10H12N5O10P2, charge -3, SMILES NC1=NC=NC2=C1N=CN2[C@@H]1O[C@H](COP(=O)([O-])OP(=O)([O-])[O-])[C@@H](O)[C@H]1O
- a tRNAGln (MNXM71; metacycM:GLN-tRNAs), C28H34N11O21P3*, charge -3, SMILES [*]OP(=O)([O-])OC[C@H]1O[C@@H](N2C=CC(N)=NC2=O)[C@H](O)[C@@H]1OP(=O)([O-])OC[C@H]1O[C@@H](N2C=CC(N)=NC2=O)[C@H](O)[C@@H]1OP(=O)([O-])OC[C@H]1O[C@@H](N2C=NC3=C(N)N=CN=C32)[C@H](O)[C@@H]1O
- a tRNAAla (MNXM89576; metacycM:ALA-tRNAs), C28H34N11O21P3*, charge -3, SMILES [*]OP(=O)([O-])OC[C@H]1O[C@@H](N2C=CC(N)=NC2=O)[C@H](O)[C@@H]1OP(=O)([O-])OC[C@H]1O[C@@H](N2C=CC(N)=NC2=O)[C@H](O)[C@@H]1OP(=O)([O-])OC[C@H]1O[C@@H](N2C=NC3=C(N)N=CN=C32)[C@H](O)[C@@H]1O
- a tRNAGly (MNXM90340; metacycM:GLY-tRNAs), C28H34N11O21P3*, charge -3, SMILES [*]OP(=O)([O-])OC[C@H]1O[C@@H](N2C=CC(N)=NC2=O)[C@H](O)[C@@H]1OP(=O)([O-])OC[C@H]1O[C@@H](N2C=CC(N)=NC2=O)[C@H](O)[C@@H]1OP(=O)([O-])OC[C@H]1O[C@@H](N2C=NC3=C(N)N=CN=C32)[C@H](O)[C@@H]1O
- tRNAAsn (MNXM90665; metacycM:ASN-tRNAs), C28H34N11O21P3*, charge -3, SMILES [*]OP(=O)([O-])OC[C@H]1O[C@@H](N2C=CC(N)=NC2=O)[C@H](O)[C@@H]1OP(=O)([O-])OC[C@H]1O[C@@H](N2C=CC(N)=NC2=O)[C@H](O)[C@@H]1OP(=O)([O-])OC[C@H]1O[C@@H](N2C=NC3=C(N)N=CN=C32)[C@H](O)[C@@H]1O
- a tRNAPro (MNXM90667; metacycM:PRO-tRNAs), C28H34N11O21P3*, charge -3, SMILES [*]OP(=O)([O-])OC[C@H]1O[C@@H](N2C=CC(N)=NC2=O)[C@H](O)[C@@H]1OP(=O)([O-])OC[C@H]1O[C@@H](N2C=CC(N)=NC2=O)[C@H](O)[C@@H]1OP(=O)([O-])OC[C@H]1O[C@@H](N2C=NC3=C(N)N=CN=C32)[C@H](O)[C@@H]1O
- a tRNATyr (MNXM90668; metacycM:TYR-tRNAs), C28H34N11O21P3*, charge -3, SMILES [*]OP(=O)([O-])OC[C@H]1O[C@@H](N2C=CC(N)=NC2=O)[C@H](O)[C@@H]1OP(=O)([O-])OC[C@H]1O[C@@H](N2C=CC(N)=NC2=O)[C@H](O)[C@@H]1OP(=O)([O-])OC[C@H]1O[C@@H](N2C=NC3=C(N)N=CN=C32)[C@H](O)[C@@H]1O
- a tRNAArg (MNXM90751; metacycM:ARG-tRNAs), C28H34N11O21P3*, charge -3, SMILES [*]OP(=O)([O-])OC[C@H]1O[C@@H](N2C=CC(N)=NC2=O)[C@H](O)[C@@H]1OP(=O)([O-])OC[C@H]1O[C@@H](N2C=CC(N)=NC2=O)[C@H](O)[C@@H]1OP(=O)([O-])OC[C@H]1O[C@@H](N2C=NC3=C(N)N=CN=C32)[C@H](O)[C@@H]1O
- tRNAasp (MNXM90752; metacycM:ASP-tRNAs), C28H34N11O21P3*, charge -3, SMILES [*]OP(=O)([O-])OC[C@H]1O[C@@H](N2C=CC(N)=NC2=O)[C@H](O)[C@@H]1OP(=O)([O-])OC[C@H]1O[C@@H](N2C=CC(N)=NC2=O)[C@H](O)[C@@H]1OP(=O)([O-])OC[C@H]1O[C@@H](N2C=NC3=C(N)N=CN=C32)[C@H](O)[C@@H]1O
- a tRNAPhe (MNXM90753; metacycM:PHE-tRNAs), C28H34N11O21P3*, charge -3, SMILES [*]OP(=O)([O-])OC[C@H]1O[C@@H](N2C=CC(N)=NC2=O)[C@H](O)[C@@H]1OP(=O)([O-])OC[C@H]1O[C@@H](N2C=CC(N)=NC2=O)[C@H](O)[C@@H]1OP(=O)([O-])OC[C@H]1O[C@@H](N2C=NC3=C(N)N=CN=C32)[C@H](O)[C@@H]1O
- a tRNATrp (MNXM90755; metacycM:TRP-tRNAs), C28H34N11O21P3*, charge -3, SMILES [*]OP(=O)([O-])OC[C@H]1O[C@@H](N2C=CC(N)=NC2=O)[C@H](O)[C@@H]1OP(=O)([O-])OC[C@H]1O[C@@H](N2C=CC(N)=NC2=O)[C@H](O)[C@@H]1OP(=O)([O-])OC[C@H]1O[C@@H](N2C=NC3=C(N)N=CN=C32)[C@H](O)[C@@H]1O
- a tRNAHis (MNXM90878; metacycM:HIS-tRNAs), C28H34N11O21P3*, charge -3, SMILES [*]OP(=O)([O-])OC[C@H]1O[C@@H](N2C=CC(N)=NC2=O)[C@H](O)[C@@H]1OP(=O)([O-])OC[C@H]1O[C@@H](N2C=CC(N)=NC2=O)[C@H](O)[C@@H]1OP(=O)([O-])OC[C@H]1O[C@@H](N2C=NC3=C(N)N=CN=C32)[C@H](O)[C@@H]1O
- a tRNAIle (MNXM90879; metacycM:ILE-tRNAs), C28H34N11O21P3*, charge -3, SMILES [*]OP(=O)([O-])OC[C@H]1O[C@@H](N2C=CC(N)=NC2=O)[C@H](O)[C@@H]1OP(=O)([O-])OC[C@H]1O[C@@H](N2C=CC(N)=NC2=O)[C@H](O)[C@@H]1OP(=O)([O-])OC[C@H]1O[C@@H](N2C=NC3=C(N)N=CN=C32)[C@H](O)[C@@H]1O
- a tRNALeu (MNXM90880; metacycM:LEU-tRNAs), C28H34N11O21P3*, charge -3, SMILES [*]OP(=O)([O-])OC[C@H]1O[C@@H](N2C=CC(N)=NC2=O)[C@H](O)[C@@H]1OP(=O)([O-])OC[C@H]1O[C@@H](N2C=CC(N)=NC2=O)[C@H](O)[C@@H]1OP(=O)([O-])OC[C@H]1O[C@@H](N2C=NC3=C(N)N=CN=C32)[C@H](O)[C@@H]1O
- a tRNALys (MNXM90881; metacycM:LYS-tRNAs), C28H34N11O21P3*, charge -3, SMILES [*]OP(=O)([O-])OC[C@H]1O[C@@H](N2C=CC(N)=NC2=O)[C@H](O)[C@@H]1OP(=O)([O-])OC[C@H]1O[C@@H](N2C=CC(N)=NC2=O)[C@H](O)[C@@H]1OP(=O)([O-])OC[C@H]1O[C@@H](N2C=NC3=C(N)N=CN=C32)[C@H](O)[C@@H]1O
- elongator tRNAMet (MNXM90882; metacycM:Elongation-tRNAMet), C28H34N11O21P3*, charge -3, SMILES [*]OP(=O)([O-])OC[C@H]1O[C@@H](N2C=CC(N)=NC2=O)[C@H](O)[C@@H]1OP(=O)([O-])OC[C@H]1O[C@@H](N2C=CC(N)=NC2=O)[C@H](O)[C@@H]1OP(=O)([O-])OC[C@H]1O[C@@H](N2C=NC3=C(N)N=CN=C32)[C@H](O)[C@@H]1O
- a tRNAThr (MNXM90883; metacycM:THR-tRNAs), C28H34N11O21P3*, charge -3, SMILES [*]OP(=O)([O-])OC[C@H]1O[C@@H](N2C=CC(N)=NC2=O)[C@H](O)[C@@H]1OP(=O)([O-])OC[C@H]1O[C@@H](N2C=CC(N)=NC2=O)[C@H](O)[C@@H]1OP(=O)([O-])OC[C@H]1O[C@@H](N2C=NC3=C(N)N=CN=C32)[C@H](O)[C@@H]1O
- a tRNAVal (MNXM90885; metacycM:VAL-tRNAs), C28H34N11O21P3*, charge -3, SMILES [*]OP(=O)([O-])OC[C@H]1O[C@@H](N2C=CC(N)=NC2=O)[C@H](O)[C@@H]1OP(=O)([O-])OC[C@H]1O[C@@H](N2C=CC(N)=NC2=O)[C@H](O)[C@@H]1OP(=O)([O-])OC[C@H]1O[C@@H](N2C=NC3=C(N)N=CN=C32)[C@H](O)[C@@H]1O
- a tRNAglu (MNXM90886; metacycM:GLT-tRNAs), C28H34N11O21P3*, charge -3, SMILES [*]OP(=O)([O-])OC[C@H]1O[C@@H](N2C=CC(N)=NC2=O)[C@H](O)[C@@H]1OP(=O)([O-])OC[C@H]1O[C@@H](N2C=CC(N)=NC2=O)[C@H](O)[C@@H]1OP(=O)([O-])OC[C@H]1O[C@@H](N2C=NC3=C(N)N=CN=C32)[C@H](O)[C@@H]1O
- a tRNAser (MNXM91028; metacycM:SER-tRNAs), C28H34N11O21P3*, charge -3, SMILES [*]OP(=O)([O-])OC[C@H]1O[C@@H](N2C=CC(N)=NC2=O)[C@H](O)[C@@H]1OP(=O)([O-])OC[C@H]1O[C@@H](N2C=CC(N)=NC2=O)[C@H](O)[C@@H]1OP(=O)([O-])OC[C@H]1O[C@@H](N2C=NC3=C(N)N=CN=C32)[C@H](O)[C@@H]1O
- phosphate (MNXM9; chebi:43474), HO4P, charge -2, SMILES [H]OP(=O)([O-])[O-]
- BIOMASS (BIOMASS; mnx:BIOMASS)
- GTP (MNXM1103553; chebi:37565), C10H12N5O14P3, charge -4, SMILES NC1=NC2=C(N=CN2[C@@H]2O[C@H](COP(=O)([O-])OP(=O)([O-])OP(=O)([O-])[O-])[C@@H](O)[C@H]2O)C(=O)N1
- ATP (MNXM3; chebi:30616), C10H12N5O13P3, charge -4, SMILES NC1=NC=NC2=C1N=CN2[C@@H]1O[C@H](COP(=O)([O-])OP(=O)([O-])OP(=O)([O-])[O-])[C@@H](O)[C@H]1O
- L-Cysteinyl-tRNA(Cys) (MNXM729658; biggM:cystrna), C13H17N6O4S*, charge 0, SMILES [*]CC1OC(N2C=NC3=C2N=CN=C3N)C(OC(=O)C(N)CS)C1O
- L-Aspartyl-tRNA(Asp) (MNXM730163; biggM:asptrna), C14H17N6O6*, charge 0, SMILES [*]CC1OC(N2C=NC3=C2N=CN=C3N)C(OC(=O)C([NH3+])CC(=O)[O-])C1O
- L-Glutamyl-tRNA(Glu) (MNXM731032; biggM:glutrna), C15H19N6O6*, charge 0, SMILES [*]CC1OC(N2C=NC3=C2N=CN=C3N)C(OC(=O)C([NH3+])CCC(=O)[O-])C1O
- L-Prolyl-tRNA(Pro) (MNXM732982; biggM:protrna), C15H20N6O4*, charge 1, SMILES [*]CC1OC(N2C=NC3=C2N=CN=C3N)C(OC(=O)C2CCC[NH2+]2)C1O
- L-Leucyl-tRNA(Leu) (MNXM739505; biggM:leutrna), C16H24N6O4*, charge 1, SMILES [*]CC1OC(N2C=NC3=C2N=CN=C3N)C(OC(=O)C([NH3+])CC(C)C)C1O
- L-Asparaginyl-tRNA(Asn) (MNXM741177; biggM:asntrna), C14H19N7O5*, charge 1, SMILES [*]CC1OC(N2C=NC3=C2N=CN=C3N)C(OC(=O)C([NH3+])CC(N)=O)C1O
- Glycyl-tRNA(Gly) (MNXM741182; biggM:glytrna), C12H15N6O4*, charge 0, SMILES [*]CC1OC(N2C=NC3=C2N=CN=C3N)C(OC(=O)CN)C1O
- L-Phenylalanyl-tRNA(Phe) (MNXM741195; biggM:phetrna), C19H21N6O4*, charge 0, SMILES [*]CC1OC(N2C=NC3=C2N=CN=C3N)C(OC(=O)C(N)CC2=CC=CC=C2)C1O
- L-Tryptophanyl-tRNA(Trp) (MNXM741200; biggM:trptrna), C21H22N7O4*, charge 0, SMILES [*]CC1OC(N2C=NC3=C2N=CN=C3N)C(OC(=O)C(N)CC2=CNC3=C2C=CC=C3)C1O
- L-Glutaminyl-tRNA(Gln) (MNXM741205; biggM:glntrna), C15H21N7O5*, charge 1, SMILES [*]CC1OC(N2C=NC3=C2N=CN=C3N)C(OC(=O)C([NH3+])CCC(N)=O)C1O
- L-Alanyl-tRNA(Ala) (MNXM741209; biggM:alatrna), C13H18N6O4*, charge 1, SMILES [*]CC1OC(N2C=NC3=C2N=CN=C3N)C(OC(=O)C(C)[NH3+])C1O
- L-Tyrosyl-tRNA(Tyr) (MNXM741214; biggM:tyrtrna), C19H21N6O5*, charge 0, SMILES [*]CC1OC(N2C=NC3=C2N=CN=C3N)C(OC(=O)C(N)CC2=CC=C(O)C=C2)C1O
- L-Histidyl-tRNA(His) (MNXM741219; biggM:histrna), C16H19N8O4*, charge 0, SMILES [*]CC1OC(N2C=NC3=C2N=CN=C3N)C(OC(=O)C(N)CC2=CN=CN2)C1O
- L-Isoleucyl-tRNA(Ile) (MNXM741224; biggM:iletrna), C16H24N6O4*, charge 1, SMILES [*]CC1OC(N2C=NC3=C2N=CN=C3N)C(OC(=O)C([NH3+])C(C)CC)C1O
- L-Arginyl-tRNA(Arg) (MNXM741229; biggM:argtrna), C16H26N9O4*, charge 2, SMILES [*]CC1OC(N2C=NC3=C2N=CN=C3N)C(OC(=O)C([NH3+])CCCNC(N)=[NH2+])C1O
- L-Threonyl-tRNA(Thr) (MNXM741234; biggM:thrtrna), C14H19N6O5*, charge 0, SMILES [*]CC1OC(N2C=NC3=C2N=CN=C3N)C(OC(=O)C(N)C(C)O)C1O
- L-Lysine-tRNA (Lys) (MNXM741241; biggM:lystrna), C16H26N7O4*, charge 2, SMILES [*]CC1OC(N2C=NC3=C2N=CN=C3N)C(OC(=O)C([NH3+])CCCC[NH3+])C1O
- L-Valyl-tRNA(Val) (MNXM741266; biggM:valtrna), C15H22N6O4*, charge 1, SMILES [*]CC1OC(N2C=NC3=C2N=CN=C3N)C(OC(=O)C([NH3+])C(C)C)C1O
- L-Methionyl-tRNA (Met) (MNXM741322; biggM:mettrna), C15H22N6O4S*, charge 1, SMILES [*]CC1OC(N2C=NC3=C2N=CN=C3N)C(OC(=O)C([NH3+])CCSC)C1O
- L-Seryl-tRNA(Ser) (MNXM741350; biggM:sertrna), C13H17N6O5*, charge 0, SMILES [*]CC1OC(N2C=NC3=C2N=CN=C3N)C(OC(=O)C(N)CO)C1O
- H2O (WATER; mnx:WATER), H2O, charge 0, SMILES [H]O[H]

The same reaction in each source database:
- BiGG BIOMASS_pro_c (Biomass component: Proteins and Amino acids): 9.4017 ADP C10H12N5O10P2 + 18.8033 GDP C10H12N5O11P2 + 37.6066 H+ + 28.205 Phosphate + 1.035 TRNA(Ala) + 0.4356 TRNA(Arg) + 0.3891 TRNA Asn  C10H17O10PR2 + 0.3892 TRNA(Asp) + 0.038 TRNA(Cys) + 0.4521 TRNA(Gln) + 0.4522 TRNA (Glu) + 1.0317 TRNA(Gly) + 0.1208 TRNA(His) + 0.447 TRNA(Ile) + 0.7024 TRNA(Leu) + 0.4485 TRNA(Lys) + 0.1499 TRNA(Met) + 0.4648 TRNA(Phe) + 0.6677 TRNA(Pro) + 0.6958 TRNA(Ser) + 0.5502 TRNA(Thr) + 0.0893 TRNA(Trp) + 0.2608 TRNA(Tyr) + 0.5817 TRNA(Val) + Biomass: proteins and amino acids = BIOMASS + 1.035 L-Alanyl-tRNA(Ala) + 0.4356 L-Arginyl-tRNA(Arg) + 0.3891 L-Asparaginyl-tRNA(Asn) + 0.3892 L-Aspartyl-tRNA(Asp) + 9.4017 ATP C10H12N5O13P3 + 0.038 L-Cysteinyl-tRNA(Cys) + 0.4521 L-Glutaminyl-tRNA(Gln) + 0.4522 L-Glutamyl-tRNA(Glu) + 1.0317 Glycyl-tRNA(Gly) + 18.8033 GTP C10H12N5O14P3 + 28.205 H2O H2O + 0.1208 L-Histidyl-tRNA(His) + 0.447 L-Isoleucyl-tRNA(Ile) + 0.7024 L-Leucyl-tRNA(Leu) + 0.4485 L-Lysine-tRNA (Lys) + 0.1499 L-Methionyl-tRNA (Met) + 0.4648 L-Phenylalanyl-tRNA(Phe) + 0.6677 L-Prolyl-tRNA(Pro) + 0.6958 L-Seryl-tRNA(Ser) + 0.5502 L-Threonyl-tRNA(Thr) + 0.0893 L-Tryptophanyl-tRNA(Trp) + 0.2608 L-Tyrosyl-tRNA(Tyr) + 0.5817 L-Valyl-tRNA(Val)
